tetradecanoyl-CoA + 2 NADH + 2 H(+) = tetradecan-1-ol + 2 NAD(+) + CoA
Rhea reaction RHEA:86771

Left side:
- tetradecanoyl-CoA [myristoyl-CoA(4−)]: CHEBI:57385; formula C35H58N7O17P3S, charge -4; SMILES CCCCCCCCCCCCCC(=O)SCCNC(=O)CCNC(=O)[C@H](O)C(C)(C)COP(=O)([O-])OP(=O)([O-])OC[C@H]1O[C@@H](n2cnc3c(N)ncnc32)[C@H](O)[C@@H]1OP(=O)([O-])[O-]
- 2 x NADH [NADH(2−)]: CHEBI:57945; formula C21H27N7O14P2, charge -2; SMILES NC(=O)C1=CN([C@@H]2O[C@H](COP(=O)([O-])OP(=O)([O-])OC[C@H]3O[C@@H](n4cnc5c(N)ncnc54)[C@H](O)[C@@H]3O)[C@@H](O)[C@H]2O)C=CC1
- 2 x H(+) [hydron]: CHEBI:15378; formula H, charge 1; SMILES [H+]
Right side:
- tetradecan-1-ol: CHEBI:77417; formula C14H30O, charge 0; SMILES CCCCCCCCCCCCCCO
- CoA [coenzyme A(4−)]: CHEBI:57287; formula C21H32N7O16P3S, charge -4; SMILES CC(C)(COP(=O)([O-])OP(=O)([O-])OC[C@H]1O[C@@H](n2cnc3c(N)ncnc32)[C@H](O)[C@@H]1OP(=O)([O-])[O-])[C@@H](O)C(=O)NCCC(=O)NCCS
- 2 x NAD(+) [NAD(1−)]: CHEBI:57540; formula C21H26N7O14P2, charge -1; SMILES NC(=O)c1ccc[n+]([C@@H]2O[C@H](COP(=O)([O-])OP(=O)([O-])OC[C@H]3O[C@@H](n4cnc5c(N)ncnc54)[C@H](O)[C@@H]3O)[C@@H](O)[C@H]2O)c1
Reaction SMILES (left to right): CCCCCCCCCCCCCC(=O)SCCNC(=O)CCNC(=O)[C@H](O)C(C)(C)COP(=O)([O-])OP(=O)([O-])OC[C@H]1O[C@@H](N2C=NC3=C2N=CN=C3N)[C@H](O)[C@@H]1OP(=O)([O-])[O-].NC(=O)C1=CN([C@@H]2O[C@H](COP(=O)([O-])OP(=O)([O-])OC[C@H]3O[C@@H](N4C=NC5=C4N=CN=C5N)[C@H](O)[C@@H]3O)[C@@H](O)[C@H]2O)C=CC1.NC(=O)C1=CN([C@@H]2O[C@H](COP(=O)([O-])OP(=O)([O-])OC[C@H]3O[C@@H](N4C=NC5=C4N=CN=C5N)[C@H](O)[C@@H]3O)[C@@H](O)[C@H]2O)C=CC1.[H+].[H+]>>CCCCCCCCCCCCCCO.NC(=O)C1=CC=C[N+]([C@@H]2O[C@H](COP(=O)([O-])OP(=O)([O-])OC[C@H]3O[C@@H](N4C=NC5=C4N=CN=C5N)[C@H](O)[C@@H]3O)[C@@H](O)[C@H]2O)=C1.NC(=O)C1=CC=C[N+]([C@@H]2O[C@H](COP(=O)([O-])OP(=O)([O-])OC[C@H]3O[C@@H](N4C=NC5=C4N=CN=C5N)[C@H](O)[C@@H]3O)[C@@H](O)[C@H]2O)=C1.CC(C)(COP(=O)([O-])OP(=O)([O-])OC[C@H]1O[C@@H](N2C=NC3=C2N=CN=C3N)[C@H](O)[C@@H]1OP(=O)([O-])[O-])[C@@H](O)C(=O)NCCC(=O)NCCS
Status: approved, chemically balanced.
Specific form of: a long-chain fatty acyl-CoA + 2 NADH + 2 H(+) = a long-chain primary fatty alcohol + 2 NAD(+) + CoA (RHEA:84767)

Literature: PMID:20195781
